Enzyme: ent-kaurene synthase
EC 4.2.3.19
Class: Lyases > Carbon-oxygen lyases > Acting on phosphates
Systematic name: ent-copalyl-diphosphate diphosphate-lyase (cyclizing, ent-kaurene-forming)
Also called: ent-kaurene synthase B; ent-kaurene synthetase B, ent-copalyl-diphosphate diphosphate-lyase (cyclizing)

Reaction:
- ent-copalyl diphosphate = ent-kaurene + diphosphate

Reactions in KEGG:
- ent-Copalyl diphosphate <=> ent-Kaurene + Diphosphate (R05092)

Substrates:
- ent-copalyl diphosphate

Products:
- ent-kaurene; diphosphate

Pathways:
- Diterpenoid biosynthesis (map00904)
- Metabolic pathways (map01100)
- Biosynthesis of secondary metabolites (map01110)

Comment:
- Part of a bifunctional enzyme involved in the biosynthesis of ent-kaurene. See also EC 5.5.1.13 (ent-copalyl diphosphate synthase)

Orthologs:
- ent-copalyl diphosphate/ent-kaurene synthase (CPS-KS, K20657)
- ent-copalyl diphosphate/ent-kaurene/ent-beyerene synthase (CPS-KS, K27636)
- ent-kaurene synthase (K04121): Arabidopsis GA2

History:
- EC 4.2.3.19 created 2002

References:
- Fall RR and West CA. Purification and properties of kaurene synthetase from Fusarium moniliforme. J Biol Chem 246:6913-28 (1971) PMID:4331199
- Yamaguchi S et al. Molecular cloning and characterization of a cDNA encoding the gibberellin biosynthetic enzyme ent-kaurene synthase B from pumpkin (Cucurbita maxima L.). Plant J 10:203-13 (1996) PMID:8771778
- Kawaide H et al. Ent-kaurene synthase from the fungus Phaeosphaeria sp. L487. cDNA isolation, characterization, and bacterial expression of a bifunctional diterpene cyclase in fungal gibberellin biosynthesis. J Biol Chem 272:21706-12 (1997) PMID:9268298
- Toyomasu T et al. Cloning of a full-length cDNA encoding ent-kaurene synthase from Gibberella fujikuroi: functional analysis of a bifunctional diterpene cyclase. Biosci Biotechnol Biochem 64:660-4 (2000) PMID:10803977
